Organism: Crotalus durissus terrificus
Assembly: Heterotetramer

Components:
- calcium(2+) (CHEBI:29108), 1 copy
- Phospholipase A2 homolog crotoxin acid subunit CA, UniProt P08878-PRO_0000022854, 1 copy
- Phospholipase A2 homolog crotoxin acid subunit CA, UniProt P08878-PRO_0000022858, 1 copy
- Phospholipase A2 homolog crotoxin acid subunit CA, UniProt P08878-PRO_0000420454, 1 copy
- Phospholipase A2 crotoxin basic chain CBa2, UniProt P24027, 1 copy

Evidence: biological system reconstruction evidence based on paralogy evidence used in manual assertion (ECO:0005546)
References: PMID 20109480, PMID 21787789, PMID 8513799

Complex: Crotoxin complex, aCA1/2/4-bCA1-CBa variant
Complex Portal accession: CPX-7321

Class II, beta-neurotoxin, composed of an acidic, non-toxic and non-enzymatic subunit (CA), and a basic, weakly toxic, phospholipase A2 protein (CB). The neurotoxin causes paralysis by both pre- and postsynaptic blocking of acetylcholine signalling. The CA subunit increases the lethal potency of the uncomplexed CB subunit by enabling the toxin to reach the specific protein crotoxin receptor at the neuromuscular junction.

Properties: Class II complex variants, composed of CBa2 with any of the CA isoforms, contain less stable complexes (half-life 1 min, Kd = 25 nM) of low toxicity and high PLA2 activity. The noncovalent complex is stabilized by numerous hydrophobic contacts, seven intermolecular polar contacts and a chloride binding site. Both the alpha- and beta-chain of CA2 contribute to the buried surface interface with the CB subunit.

Gene Ontology: phospholipase A2 activity (GO:0004623); extracellular region (GO:0005576); toxin activity (GO:0090729)